EC 2.7.1.32: choline kinase (BRENDA) (part 3 of 7)
Reaction: ATP + choline = ADP + phosphocholine
IC50 in Homo sapiens: 0.0022 mM for 4-(4-chloro-N-methylanilino)-1-(4-[4-[(4-pyrrolidinopyridinium-1-yl)methyl]phenyl]benzyl)pyridinium dibromide (at pH 8.5 and 37°C) [Rubio-Ruiz 2014]; 0.0025 mM for 4-(4-chloro-N-methylanilino)-1-(4-[4-[(4-pyrrolidinopyridinium-1-yl)methyl]phenethyl]benzyl)pyridinium dibromide (at pH 8.5 and 37°C) [Rubio-Ruiz 2014]; 0.008 mM for 4-(dimethylamino)-1-[4-[(4-pyrrolidinopyridinium-1-yl)methyl]-benzyl]pyridinium dibromide (at pH 8.5 and 37°C) [Rubio-Ruiz 2014]; 0.000066 mM for 4,4'-bis((4-methyl-1,4-diazepan-1-yl)methyl)-[1,1'-biphenyl]-2-carbonitrile (at pH 7.0, temperature not specified in the publication) [Zech 2016a]; 0.000085 mM for 2'-fluoro-4,4'-bis((4-methyl-1,4-diazepan-1-yl)methyl)-[1,1'-biphenyl]-2-carbonitrile (at pH 7.0, temperature not specified in the publication) [Zech 2016a]; 0.000165 mM for 4,4'-((2-fluoro-[1,1'-biphenyl]-4,4'-diyl)bis(methylene))bis(1-methyl-1,4-diazepane) (at pH 7.0, temperature not specified in the publication) [Zech 2016a]; 0.000233 mM for 4,4'-((2,3-difluoro-[1,1'-biphenyl]-4,4'-diyl)bis(methylene))bis-(1-methyl-1,4-diazepane) (at pH 7.0, temperature not specified in the publication) [Zech 2016a]; 0.000251 mM for (4-methyl-1,4-diazepan-1-yl)(4'-((4-methyl-1,4-diazepan-1-yl)-methyl)-[1,1'-biphenyl]-4-yl)methanone (at pH 7.0, temperature not specified in the publication) [Zech 2016a]; 0.000255 mM for 4,4'-((3,5-difluoro-[1,1'-biphenyl]-4,4'-diyl)bis(methylene))bis-(1-methyl-1,4-diazepane) (at pH 7.0, temperature not specified in the publication) [Zech 2016a]; 0.000268 mM for 4,4'-((3-chloro-[1,1'-biphenyl]-4,4'-diyl)bis(methylene))bis(1-methyl-1,4-diazepane) (at pH 7.0, temperature not specified in the publication) [Zech 2016a]; 0.000457 mM for 4,4'-bis((4-methyl-1,4-diazepan-1-yl)methyl)-1,1'-biphenyl (at pH 7.0, temperature not specified in the publication) [Zech 2016a]; 0.0013 mM for 1-methyl-4-((4'-(4-methylpiperazin-1-yl)-[1,1'-biphenyl]-4-yl)-methyl)-1,4-diazepane (at pH 7.0, temperature not specified in the publication) [Zech 2016a]; 0.00143 mM for 1-((4'-methoxy-[1,1'-biphenyl]-4-yl)methyl)-4-methyl-1,4-diazepane (at pH 7.0, temperature not specified in the publication) [Zech 2016a]; 0.0015 mM for 7-((4-methyl-1,4-diazepan-1-yl)methyl)quinolone (at pH 7.0, temperature not specified in the publication) [Zech 2016a]; 0.0015 mM for 1-([1,1'-biphenyl]-4-ylmethyl)-4-methyl-1,4-diazepane (at pH 7.0, temperature not specified in the publication) [Zech 2016a]; 0.0026 mM for 1-methyl-4-(naphthalen-2-ylmethyl)-1,4-diazepane (at pH 7.0, temperature not specified in the publication) [Zech 2016a]
IC50 in Homo sapiens: 0.0026 mM for 1-methyl-4-((4'-(trifluoromethyl)-[1,1'-biphenyl]-4-yl)methyl)-1,4-diazepane (at pH 7.0, temperature not specified in the publication) [Zech 2016a]; 0.00495 mM for methyl 4'-((4-methyl-1,4-diazepan-1-yl)methyl)-[1,1'-biphenyl]-4-carboxylate (at pH 7.0, temperature not specified in the publication) [Zech 2016a]; 0.00078 mM for MN58b (at pH 8.5 and 37°C) [Schiaffino-Ortega 2016]; 0.00092 mM for 1,1'-(((ethane-1,2-diylbis(oxy))bis(4,1-phenylene))bis(methylene))bis(7-chloro-4-(pyrrolidin-1-yl)quinolinium) bromide (at pH 8.5 and 37°C) [Schiaffino-Ortega 2016]; 0.001 mM for 1,1'-(((ethane-1,2-diylbis(oxy))bis(4,1-phenylene))bis(methylene))bis(4-(dimethylamino)pyridinium) bromide (at pH 8.5 and 37°C) [Schiaffino-Ortega 2016]; 0.00163 mM for 1,1'-(((ethane-1,2-diylbis(oxy))bis(4,1-phenylene))bis(methylene))bis(4-((4-chlorophenyl)(methyl)amino)pyridinium) bromide (at pH 8.5 and 37°C) [Schiaffino-Ortega 2016]; 0.00166 mM for 1,1'-(((ethane-1,2-diylbis(oxy))bis(4,1-phenylene))bis(methylene))bis(4-(azepan-1-yl)quinolinium) bromide (at pH 8.5 and 37°C) [Schiaffino-Ortega 2016]; 0.00192 mM for RSM932A (at pH 8.5 and 37°C) [Schiaffino-Ortega 2016]; 0.00202 mM for 1,1'-(((ethane-1,2-diylbis(oxy))bis(4,1-phenylene))bis(methylene))bis(4-(azepan-1-yl)-7-chloroquinolinium) bromide (at pH 8.5 and 37°C) [Schiaffino-Ortega 2016]; 0.00279 mM for 1,1'-(((ethane-1,2-diylbis(oxy))bis(4,1-phenylene))bis(methylene))bis(7-chloro-4-(methyl(phenyl)amino)quinolinium) bromide (at pH 8.5 and 37°C) [Schiaffino-Ortega 2016]; 0.00327 mM for 1,1'-(((ethane-1,2-diylbis(oxy))bis(4,1-phenylene))bis(methylene))bis(4-((4-chlorophenyl)(methyl)amino)quinolinium) bromide (at pH 8.5 and 37°C) [Schiaffino-Ortega 2016]; 0.00685 mM for 1,1'-(((ethane-1,2-diylbis(oxy))bis(4,1-phenylene))bis(methylene))bis(4-(methyl(phenyl)amino)quinolinium) bromide (at pH 8.5 and 37°C) [Schiaffino-Ortega 2016]; 0.00951 mM for 1,1'-(((ethane-1,2-diylbis(oxy))bis(4,1-phenylene))bis(methylene))bis(3-hydroxyquinuclidinium) bromide (at pH 8.5 and 37°C) [Schiaffino-Ortega 2016]; 0.00956 mM for 1,1'-(((ethane-1,2-diylbis(oxy))bis(4,1-phenylene))bis(methylene))bis(4-(pyrrolidin-1-yl)pyridinium) bromide (at pH 8.5 and 37°C) [Schiaffino-Ortega 2016]; 0.01622 mM for 1,1'-(((ethane-1,2-diylbis(oxy))bis(4,1-phenylene))bis(methylene))bis(7-chloro-4-((4-chlorophenyl)(methyl)amino)quinolinium) bromide (at pH 8.5 and 37°C) [Schiaffino-Ortega 2016]; 0.03754 mM for 1,1'-(((ethane-1,2-diylbis(oxy))bis(4,1-phenylene))bis(methylene))bis(quinuclidinium) bromide (at pH 8.5 and 37°C) [Schiaffino-Ortega 2016]
IC50 in Homo sapiens: 0.00052 mM for 1-[[4-[4-[[4-(4-chloro-N-methylanilino)quinolin-1-ium-1-yl]methyl]phenyl]phenyl]methyl]-N-(4-chlorophenyl)-N-methylquinolin-1-ium-4-amine (wild-type enzyme ChoKalpha, pH 7.5, 37°C) [Kall 2018]; 0.00002 mM for (1S)-1-[(3R)-1-azabicyclo[2.2.2]octan-3-yl]-3-[2-[(oxan-4-yl)oxy]phenyl]-1-phenylpropan-1-ol (pH 7.0, 25°C, recombinant enzyme) [Zech 2016b]; 0.000066 mM for 4,4'-bis((4-methyl-1,4-diazepan-1-yl)methyl)-[1,1'-biphenyl]-2-carbonitrile (pH 7.5, 25°C, recombinant enzyme) [Zech 2016b]; 0.000085 mM for 2'-fluoro-4,4'-bis((4-methyl-1,4-diazepan-1-yl)methyl)-[1,1'-biphenyl]-2-carbonitrile (pH 7.5, 25°C, recombinant enzyme) [Zech 2016b]; 0.000165 mM for 4,4'-((2-fluoro-[1,1'-biphenyl]-4,4'-diyl)bis(methylene))bis(1-methyl-1,4-diazepane) (pH 7.5, 25°C, recombinant enzyme) [Zech 2016b]; 0.000233 mM for 4,4'-((2,3-difluoro-[1,1'-biphenyl]-4,4'-diyl)bis(methylene))bis-(1-methyl-1,4-diazepane) (pH 7.5, 25°C, recombinant enzyme) [Zech 2016b]; 0.000251 mM for (4-methyl-1,4-diazepan-1-yl)(4'-((4-methyl-1,4-diazepan-1-yl)-methyl)-[1,1'-biphenyl]-4-yl)methanone (pH 7.5, 25°C, recombinant enzyme) [Zech 2016b]; 0.000255 mM for 4,4'-((3,5-difluoro-[1,1'-biphenyl]-4,4'-diyl)bis(methylene))bis-(1-methyl-1,4-diazepane) (pH 7.5, 25°C, recombinant enzyme) [Zech 2016b]; 0.000268 mM for 4,4'-((3-chloro-[1,1'-biphenyl]-4,4'-diyl)bis(methylene))bis(1-methyl-1,4-diazepane) (pH 7.5, 25°C, recombinant enzyme) [Zech 2016b]; 0.000457 mM for 4,4'-bis((4-methyl-1,4-diazepan-1-yl)methyl)-1,1'-biphenyl (pH 7.5, 25°C, recombinant enzyme) [Zech 2016b]; 0.0013 mM for 1-methyl-4-((4'-(4-methylpiperazin-1-yl)-[1,1'-biphenyl]-4-yl)-methyl)-1,4-diazepane (pH 7.5, 25°C, recombinant enzyme) [Zech 2016b]; 0.00143 mM for 1-((4'-methoxy-[1,1'-biphenyl]-4-yl)methyl)-4-methyl-1,4-diazepane (pH 7.5, 25°C, recombinant enzyme) [Zech 2016b]; 0.0015 mM for 1-methyl-4-((4'-(4-methylpiperazin-1-yl)-[1,1'-biphenyl]-4-yl)-methyl)-1,4-diazepane (pH 7.5, 25°C, recombinant enzyme) [Zech 2016b]; 0.0026 mM for 1-methyl-4-(naphthalen-2-ylmethyl)-1,4-diazepane (pH 7.5, 25°C, recombinant enzyme) [Zech 2016b]; 0.0026 mM for 1-methyl-4-((4'-(trifluoromethyl)-[1,1'-biphenyl]-4-yl)methyl)-1,4-diazepane (pH 7.5, 25°C, recombinant enzyme) [Zech 2016b]; 0.0039 mM for 7-((4-methyl-1,4-diazepan-1-yl)methyl)quinolone (pH 7.5, 25°C, recombinant enzyme) [Zech 2016b]; 0.00495 mM for methyl 4'-((4-methyl-1,4-diazepan-1-yl)methyl)-[1,1'-biphenyl]-4-carboxylate (pH 7.5, 25°C, recombinant enzyme) [Zech 2016b]
IC50 in Homo sapiens: 0.0172 mM for 6-[(1-methyl-1,4-diazepan-6-yl)methyl]quinoline (pH 7.5, 25°C, recombinant enzyme) [Zech 2016b]; 0.087 mM for 1-[4-[(4-methyl-1,4-diazepan-1-yl)methyl]phenyl]methanamine (pH 7.5, 25°C, recombinant enzyme) [Zech 2016b]; 2 mM for [4-(4-methyl-1,4-diazepan-1-yl)phenyl]methanol (pH 7.5, 25°C, recombinant enzyme) [Zech 2016b]; IC50 values for inhibitors with HepG2 cell and the cytosolic fraction of HepG2 cells, overview [Rubio-Ruiz 2017]; 0.0004 mM for 1-[(4-[[6-(benzylsulfanyl)-9H-purin-9-yl]methyl]phenyl)methyl]-4-(dimethylamino)pyridin-1-ium bromide (pH and temperature not specified in the publication, recombinant ChoKalpha) [Rubio-Ruiz 2017]; 0.0015 mM for 1-[(4'-[[6-(benzylsulfanyl)-9H-purin-9-yl]methyl][1,1'-biphenyl]-4-yl)methyl]-4-(dimethylamino)pyridin-1-ium bromide (pH and temperature not specified in the publication, recombinant ChoKalpha) [Rubio-Ruiz 2017]; 0.00232 mM for 1-([4-[2-(4-[[6-(benzylsulfanyl)-9H-purin-9-yl]methyl]phenyl)ethyl]phenyl]methyl)-4-(dimethylamino)pyridin-1-ium bromide (pH and temperature not specified in the publication, recombinant ChoKalpha) [Rubio-Ruiz 2017]; 0.00791 mM for 1-[(4-[[6-(benzylsulfanyl)-9H-purin-9-yl]methyl]phenyl)methyl]-4-(pyrrolidin-1-yl)pyridin-1-ium bromide (pH and temperature not specified in the publication, recombinant ChoKalpha) [Rubio-Ruiz 2017]; 0.0107 mM for 1-[[4-(4-[4-[(6-amino-9H-purin-9-yl)methyl]phenyl]butyl)phenyl]methyl]-4-(dimethylamino)pyridin-1-ium bromide (pH and temperature not specified in the publication, recombinant ChoKalpha) [Rubio-Ruiz 2017]; 0.01836 mM for 1-([4-[2-(4-[[6-(benzylsulfanyl)-9H-purin-9-yl]methyl]phenyl)ethyl]phenyl]methyl)-4-(pyrrolidin-1-yl)pyridin-1-ium bromide (pH and temperature not specified in the publication, recombinant ChoKalpha) [Rubio-Ruiz 2017]; 0.01883 mM for 1-([4-[4-(4-[[6-(benzylsulfanyl)-9H-purin-9-yl]methyl]phenyl)butyl]phenyl]methyl)-4-(dimethylamino)pyridin-1-ium bromide (pH and temperature not specified in the publication, recombinant ChoKalpha) [Rubio-Ruiz 2017]; 0.05 mM for 1-([4-[4-(4-[[6-(benzylsulfanyl)-9H-purin-9-yl]methyl]phenyl)butyl]phenyl]methyl)-4-(pyrrolidin-1-yl)pyridin-1-ium bromide (above, pH and temperature not specified in the publication, recombinant ChoKalpha) [Rubio-Ruiz 2017]; 0.05 mM for 1-[(4'-[[6-(benzylsulfanyl)-9H-purin-9-yl]methyl][1,1'-biphenyl]-4-yl)methyl]-4-(pyrrolidin-1-yl)pyridin-1-ium bromide (above, pH and temperature not specified in the publication, recombinant ChoKalpha) [Rubio-Ruiz 2017]
KM in Homo sapiens: 0.07 mM for choline (in 100 mM Tris-HCl buffer (pH 7.5) containing 100 mM KCl, 10 mM MgCl2, 0.5 mM phosphoenolpyruvate, 0.25 mM NADH, 4 units pyruvate kinase, and 5 units lactate dehydrogenase) [Malito 2006]; 0.2 mM for choline [Gallego-Ortega 2009]; 0.57 mM for choline [Gallego-Ortega 2009]; 2.01 mM for ethanolamine [Gallego-Ortega 2009]; 12.01 mM for ethanolamine [Gallego-Ortega 2009]; 0.188 mM for choline (in 100 mM Tris-HCl pH 7.5, 100 mM KCl, 10 mM MgCl2, at 25°C) [Hudson 2013]; 0.486 mM for ATP (in 100 mM Tris-HCl pH 7.5, 100 mM KCl, 10 mM MgCl2, at 25°C) [Hudson 2013]; 0.021 mM for choline (isoform ChoKalpha2 mutant F352L, pH and temperature not specified in the publication) [Hong 2010]; 0.033 mM for choline (wild type isoform ChoKbeta, pH and temperature not specified in the publication) [Hong 2010]; 0.041 mM for choline (isoform ChoKbeta mutant F352L, pH and temperature not specified in the publication) [Hong 2010]; 0.086 mM for choline (wild type isoform ChoKalpha2, pH and temperature not specified in the publication) [Hong 2010]; 0.102 mM for choline (isoform ChoKbeta mutant F352A, pH and temperature not specified in the publication) [Hong 2010]; 0.107 mM for choline (isoform ChoKalpha2 mutant F352A, pH and temperature not specified in the publication) [Hong 2010]; 0.18 mM for choline (wild type isoform ChoKalpha1, pH and temperature not specified in the publication) [Hong 2010]; 0.4 mM for ATP (isoform ChoKalpha2 mutant F352L, pH and temperature not specified in the publication) [Hong 2010]; 0.4 mM for ATP (wild type isoform ChoKalpha2, pH and temperature not specified in the publication) [Hong 2010]; 0.4 mM for ATP (wild type isoform ChoKbeta, pH and temperature not specified in the publication) [Hong 2010]; 0.55 mM for ATP (isoform ChoKalpha2 mutant F352A, pH and temperature not specified in the publication) [Hong 2010]; 0.65 mM for ATP (isoform ChoKbeta mutant F352A, pH and temperature not specified in the publication) [Hong 2010]; 0.7 mM for ATP (isoform ChoKbeta mutant F352L, pH and temperature not specified in the publication) [Hong 2010]; 0.76 mM for ATP (wild type isoform ChoKalpha1, pH and temperature not specified in the publication) [Hong 2010]; 0.42 mM for choline (phosphorylated choline kinase beta, at pH 7.5 and 30°C) [Chang 2016]; 0.46 mM for choline (mutant choline kinase beta S39D/S40D, at pH 7.5 and 30°C) [Chang 2016]; 0.58 mM for ATP (mutant choline kinase beta S39D/S40D, at pH 7.5 and 30°C) [Chang 2016]; 0.65 mM for ATP (phosphorylated choline kinase beta, at pH 7.5 and 30°C) [Chang 2016]
KM in Homo sapiens: steady-state kinetics [Kall 2018]
kcat in Homo sapiens: 71.5 s-1 for choline (in 100 mM Tris-HCl buffer (pH 7.5) containing 100 mM KCl, 10 mM MgCl2, 0.5 mM phosphoenolpyruvate, 0.25 mM NADH, 4 units pyruvate kinase, and 5 units lactate dehydrogenase) [Malito 2006]; 71 s-1 for choline (in 100 mM Tris-HCl pH 7.5, 100 mM KCl, 10 mM MgCl2, at 25°C) [Hudson 2013]; 2.92 s-1 for choline (wild type isoform ChoKbeta, pH and temperature not specified in the publication) [Hong 2010]; 4.58 s-1 for choline (isoform ChoKbeta mutant F352L, pH and temperature not specified in the publication) [Hong 2010]; 9.5 s-1 for choline (isoform ChoKbeta mutant F352A, pH and temperature not specified in the publication) [Hong 2010]; 14 s-1 for choline (isoform ChoKalpha2 mutant F352L, pH and temperature not specified in the publication) [Hong 2010]; 47.33 s-1 for choline (wild type isoform ChoKalpha2, pH and temperature not specified in the publication) [Hong 2010]; 49.5 s-1 for choline (isoform ChoKalpha2 mutant F352A, pH and temperature not specified in the publication) [Hong 2010]; 76.83 s-1 for choline (wild type isoform ChoKalpha1, pH and temperature not specified in the publication) [Hong 2010]; 45.31 s-1 for choline (mutant choline kinase beta S39D/S40D, at pH 7.5 and 30°C) [Chang 2016]; 48.25 s-1 for choline (phosphorylated choline kinase beta, at pH 7.5 and 30°C) [Chang 2016]; 50.48 s-1 for ATP (mutant choline kinase beta S39D/S40D, at pH 7.5 and 30°C) [Chang 2016]; 54.39 s-1 for ATP (phosphorylated choline kinase beta, at pH 7.5 and 30°C) [Chang 2016]; 4.5 s-1 for ATP (wild-type enzyme ChoKalpha, pH 7.5, 37°C) [Kall 2018]; 26.5 s-1 for ATP (recombinant mutant ChoKalphaDELTA79, pH 7.5, 37°C) [Kall 2018]; 71 s-1 for choline (wild-type enzyme ChoKalpha, pH 7.5, 37°C) [Kall 2018]; 91.1 s-1 for choline (recombinant mutant ChoKalphaDELTA79, pH 7.5, 37°C) [Kall 2018]; 19.5 s-1 for choline (mutant enzyme ChoKalphaDELTA79, pH 7.5, 37°C) [Kall 2019]; 21.3 s-1 for choline (mutant enzyme ChoKalphaDELTA49, pH 7.5, 37°C) [Kall 2019]
kcat/KM in Homo sapiens: 83.69 mM-1 s-1 for ATP (phosphorylated choline kinase beta, at pH 7.5 and 30°C) [Chang 2016]; 86.24 mM-1 s-1 for ATP (mutant choline kinase beta S39D/S40D, at pH 7.5 and 30°C) [Chang 2016]; 98.5 mM-1 s-1 for choline (mutant choline kinase beta S39D/S40D, at pH 7.5 and 30°C) [Chang 2016]; 114.9 mM-1 s-1 for choline (phosphorylated choline kinase beta, at pH 7.5 and 30°C) [Chang 2016]
Specific activity in Homo sapiens: exponentially growing cells: 484.04 pmol/mg/min (activity is determined after homogenizing a cell pellet in Tris/HCl buffer. Homogenisate of exponentially growing and confluent cells is centrifugated. Assay mixture containing 40 mM Tris/HCl with unlabelled carrier of 0.25 mM choline, (methyl-3H)choline (37 kBq/sample), 2 mM ATP and 10 mM MgCl2 were added to homogenate protein. After incubation, reaction is stopped by addition of ice-cold mixture of methanol and chloroform and lipid-metabolite extraction is then carried out. Protein content is set for each sample and total radioactivity is determined. Separation of (methyl-3H)-phosphocholine and (methyl-3H)-choline is carried out using ion exchange chromatography) [Al-Saeedi 2007]; 0.000484 µmol/min/mg (in 40 mM Tris/HCl with 10 mM MgCl2, 2 mM ATP and 0.25 mM choline, pH 7.4, at 37°C) [Al-Saeedi 2007]; Genes significantly down-regulated by choline kinase: BCL2-interacting killer (apoptosis-inducing), stabilization of the calcium channel, cyclin G2. Inhibition of cell proliferation, T-cell surface protein tactile, cyclin-dependent kinase inhibitor 1A (p21, Cip1), cyclin-dependent kinase inhibitor 1B (p27, Kip1), dual-specificity-(Y)-tyrosine phosphor regulated kinase, Mad signalling (altered response to quimiotherapy), opioid receptor, mu 1 (negative regulat of cell proliferation), retinoblastoma-like 1 (p107) (Rb associated protein), transforming growth factor, beta receptor I, Toll like receptor (antitumoral immunity), immune escape of human cancer, Visinin like 1 [Ramirez de Molina 2008]; increase in mRNA levels results in an increase in protein expression and ChoK enzymatic activity [Ramirez de Molina 2007]
Function in Homo sapiens: malfunction (silencing of CKalpha leads to a lethal phenotype with aberrant mitotic arrest and subsequent apoptosis, and is rescued by simultaneous knockdown of CKalpha and CKbeta isoforms) [Gruber 2012]; physiological function (levels of CKalpa and CKbeta play an essential role in progression through mitosis, but not in resting cells or during DNA replication) [Gruber 2012]; malfunction (enzyme knockdown in MCF-7 and MCF-10A cells reduces epidermal growth factor-dependent cell proliferation) [Miyake 2012]; physiological function (the enzyme is required for maximum epidermal growth factor-dependent cell growth in mammary epithelium-derived cell lines MCF-7 and MCF-10A) [Miyake 2012]; malfunction (the silencing of choline kinase alpha reduces cell proliferation. Moreover, pharmacological inhibition of choline kinase activity impairs the mineralization capacity of MG-63 cells) [Li 2014]; physiological function (choline kinase and its product phosphocholine are required for the normal growth and mineralization of MG-63 cells) [Li 2014]; physiological function (choline kinase beta, in concert with choline kinase alpha, and depending on its phosphorylation status, plays a critical role in carcinogenesis) [Chang 2016]; physiological function (choline kinase alpha (ChoKalpha) is an enzyme that is upregulated in many types of cancer and has been shown to be tumorigenic) [Kall 2018]; evolution (the mammalian choline kinase family is encoded by two distinct genes, ChoKalpha and ChoKbeta, resulting in three different isoforms, namely, ChoKalpha1, ChoKalpha2, and ChoKbeta. ChoKalpha1 (457 amino acids) and ChoKalpha2 (439 amino acids) are derived from a single gene (ChoKalpha) by alternative splicing) [Zech 2016b]; enzyme structure molecular modeling [Zech 2016b]; physiological function (choline kinase (ChoK) is a cytosolic enzyme that catalyzes the MgATP-dependent phosphorylation of choline to phosphocholine (pCho) as the first step in the Kennedy pathway toward synthesis of the major membrane phospholipid, phosphatidylcholine (PtdCho)) [Zech 2016b]; evolution (choline kinase exists as two isoforms, alpha (ChoKalpha1 and 2) and beta. The alpha and beta isoforms are structurally similar and have sequence identity of 59%. The alpha isoform has a longer N-terminal sequence that shares no identity with the beta isoform, it also has a splice variant where residues 155-172 are missing (denoted ChoKalpha2), the unspliced variant, ChoKalpha1, has 457 residues) [Kall 2019]
Function in Homo sapiens: malfunction (increased cellular pCho levels lead to increased cellular proliferation. Other downstream products of the Kennedy pathway include phosphatidylcholine, which stimulates growth factor-induced DNA synthesis, and glycerophosphocholine, which is incorporated into cell membranes and is necessary for cell proliferation) [Kall 2019]; ChoKALpha1DELTA49 binding to c-Src-SH3 requires an intact polyproline sequence preceding PL repeats motif but not ChoK kinase activity, two-state induced-fit model, binding analysis with ligand VSL12 (PDB ID 1QWF), overview [Kall 2019]; physiological function (choline kinase is linked to cancer malignancy and poor patient prognosis. It is the first enzyme in the Kennedy pathway, ultimately leading to the production of phosphatidylcholine, a key component of biological membranes. Choline kinase exists as two isoforms, alpha (ChoKalpha1 and 2) and beta. Choline kinase alpha also has a non-catalytic protein-binding role and a function in protein-protein interactions. Choline kinase alpha interacts with the SH3 domain of c-Src. This interaction is specific and is mediated by the poly-proline region found N-terminal to the catalytic domain of choline kinase, importance of ChoKalpha1 residues 49-79 for the interaction with the SH3 domain of c-Src. ChoKalpha1 may serve both scaffolding and signaling functions in the context of this oncogenic pathway. The interaction between ChoKalpha1 and the c-Src SH3 domain does not impact the choline kinase enzymatic activity, kinetic analysis, overview. Protein-protein interaction has no influence on enzymatic activity per se) [Kall 2019]
Expression in Homo sapiens: expression levels increase with increasing malignancy of the cell lines, i.e., MDA-MB-231 > MCF-7 > MCF-12A [Nimmagadda 2009]; down-regulated (hypoxia decrease choline kinase activity and isoform ChKalpha mRNA and protein levels) [Bansal 2012]; up-regulated (choline kinase activity and expression in MG-63 cells are significantly higher than those in primary human osteoblasts) [Li 2014]
Localisation in Homo sapiens: cytosol [Rodriguez-Gonzalez 2003, Al-Saeedi 2007, Janardhan 2006, Hudson 2013, Zech 2016b, Rubio-Ruiz 2017]; nucleus [Glunde 2008]; cytoplasm (isoform CKalpha) [Gruber 2012]; nucleoplasm (isoform CKalpha) [Gruber 2012]; nucleus (nuclear localization probability of 60.9% is detected for isoform CKalpha2 and of 52.2% for CKalpha1) [Gruber 2012]
Source tissue in Homo sapiens: glioblastoma cell [Hosaka 1992, Aoyama 2004]; breast cancer cell [Al-Saeedi 2007, Glunde 2005, Miyake 2012, Zech 2016b, Kall 2019]; MCF-7 cell [Al-Saeedi 2007, Glunde 2005, Nimmagadda 2009, Miyake 2012]; MCF-7 cell (human breast cancer cell line) [Al-Saeedi 2007]; HMEC cell [Glunde 2005]; MCF-12A cell [Glunde 2005, Nimmagadda 2009, Zech 2016a, Zech 2016b]; MDA-MB-231 cell [Glunde 2005, Nimmagadda 2009, Miyake 2012, Mori 2013]; MDA-MB-435 cell [Glunde 2005]; breast [Janardhan 2006]; colon [Janardhan 2006]; lung [Janardhan 2006]; lymphoma cell [Janardhan 2006, Rodriguez-Gonzalez 2005]; neuroblastoma cell [Janardhan 2006]; prostate [Janardhan 2006]; testis [Janardhan 2006]; breast adenocarcinoma cell [Rodriguez-Gonzalez 2005]; cervical adenocarcinoma cell [Rodriguez-Gonzalez 2005]; colonic adenocarcinoma cell [Rodriguez-Gonzalez 2005]; epidermoid carcinoma cell [Rodriguez-Gonzalez 2005]; erythroleukemia cell [Rodriguez-Gonzalez 2005]; fibroblast [Rodriguez-Gonzalez 2005]; mammary epithelium [Rodriguez-Gonzalez 2005]; myeloma cell [Rodriguez-Gonzalez 2005]; osteosarcoma cell [Rodriguez-Gonzalez 2005, Li 2014]; liver [Malito 2006]; MCF-12A cell (HMEC cell line, a spontaneously immortalized nonmalignant mammary epithelial cell line) [Mori 2007]; MCF-7 cell (estrogen receptor-positive poorly metastatic breast cancer cell line) [Mori 2007]; MDA-MB-231 cell (invasive estrogen receptor-negative cell line) [Mori 2007]; PC-3 cell (prostate cancer cell) [Glunde 2008]; HEK-293T cell (Transfection of human HeK293T is carried out by the calcium phosphate method. The amount of plasmidic DNA is kept constant at 2 microg with the corresponding empty vector. Tumors induced by ChoK alpha over-expression in Hek293T are removed from the mice to generate the ChoK tumoral cell line ADJ. Different slices of the tissue are placed into culture 100mm dishes and treated with trypsin and 1 mg/ml of G418 to avoid murine cells contamination. The resultant cell line ADJ displays constitutive ChoK alpha activation and a fully transformed phenotype) [Ramirez de Molina 2008]; BEC cell (IBEC (CC-2541), primary bronchial epithelial cell) [Ramirez de Molina 2007]; HMEC-1 cell (CC-2551, primary mammary epithelial cell) [Ramirez de Molina 2007]; lung (cancer tissue, frozen tissue samples are homogenised and lysed in buffer that contained 1.5 mmol/l magnesium chloride, 0.2 mmol/l EDTA, 0.3 M sodium chloride, 25 mmol/l HEPES at pH 7.5, 20 mmol/l beta-glycerophosphate, and 0.1% Triton X-100. Cells are lysed in ice-cold lysis buffer. Nuclei and detergent-insoluble material are removed by centrifugation.) [Ramirez de Molina 2007]
Source tissue in Homo sapiens: NCI-H1299 cell (non-small cell lung cancer epithelial cell line) [Ramirez de Molina 2007]; NCI-H460 cell (non-small cell lung cancer epithelial cell line) [Ramirez de Molina 2007]; NCI-H510 cell (small cell lung cancer cell line) [Ramirez de Molina 2007]; NCI-H82 cell (small cell lung cancer cell line) [Ramirez de Molina 2007]; PC-3 cell [Ross 2008, Bansal 2012]; MDA-MB-468 cell [Chua 2009, Zech 2016a]; HeLa cell [Yalcin 2009, Gruber 2012, Zech 2016b]; Hep-G2 cell [Rubio-Ruiz 2012, Rubio-Ruiz 2017]; prostate cancer cell [Bansal 2012]; HEK-293T cell [Miyake 2012]; MCF-10A cell [Miyake 2012, Zech 2016a]; MG-63 cell [Li 2014]; osteoblast [Li 2014]; MDA-MB-415 cell [Zech 2016a, Zech 2016b]; A-549 cell [Trousil 2013]; HCT-116 cell [Trousil 2013]; umbilical vein endothelial cell [Mori 2013]; carcinoma cell [Kall 2018, Zech 2016b]; colonic cancer cell [Zech 2016b]; squamous cell carcinoma cell [Zech 2016b]; carcinoma cell (ChoKalpha1 is upregulated in many tumor types, including breast, lung, colorectal, and prostate cancers) [Kall 2019]; colorectal cancer cell [Kall 2019]; lung cancer cell [Kall 2019]; prostate gland cancer cell [Kall 2019]
Post-translational modification in Homo sapiens: phosphoprotein (choline kinase beta is phosphorylated by protein kinase A) [Chang 2016]
Variants in Homo sapiens: D255A (complete loss of activity) [Janardhan 2006]; E125A (2-25% catalytic efficiency compared to the wild type enzyme) [Janardhan 2006]; E125A (modest change in kcat/Km with a marked decrease in the affinity for Ca2+ and a significant increase in Km for Mg2+) [Janardhan 2006]; E255A (almost complete loss of activity) [Janardhan 2006]; E303A (10fold decrease in activity) [Janardhan 2006]; E320A (26fold higher Km for ATP) [Janardhan 2006]; N255A (complete loss of activity) [Janardhan 2006]; R111A (2-25% catalytic efficiency compared to the wild type enzyme) [Janardhan 2006]; S86A (2-25% catalytic efficiency compared to the wild type enzyme) [Janardhan 2006]; W387A (2-25% catalytic efficiency compared to the wild type enzyme) [Janardhan 2006]; F352A (the mutant exhibits a higher turnover number compared to the wild type enzyme) [Hong 2010]; F352L (the mutant exhibits a higher turnover number compared to the wild type enzyme) [Hong 2010]; L401A (the mutant of isoform ChoKalpha1 exhibts a lower turnover number compared to the wild type enzyme) [Hong 2010]; L401F (the mutant of isoform ChoKalpha1 exhibts a lower turnover number compared to the wild type enzyme) [Hong 2010]; D306A (inactive) [Miyake 2012]; Y197/333F (the mutant shows reduced activity in the presence of epidermal growth factor receptor compared to the wild type enzyme) [Miyake 2012]; Y197F (the mutant shows reduced activity in the presence of epidermal growth factor receptor compared to the wild type enzyme) [Miyake 2012]; Y333F (the mutant shows reduced activity in the presence of epidermal growth factor receptor compared to the wild type enzyme) [Miyake 2012]; S39D/S40D (the choline kinase beta phosphorylation mimic behaves kinetically like the wild type enzyme) [Chang 2016]; construction of enzyme N-terminally truncated mutant ChoKalpha1-DELTA79, inhibitor TCD-717 binding structure, overview [Kall 2018]; D306A (site-directed mutagenesis, inactive mutant of ChoKalpha1) [Kall 2019]; comparison of the c-Src binding potential of ChoK as the full-length (FL) enzyme or with the first 49 (DELTA49) or 79 (DELTA79) residues truncated. The FL and DELTA49 variants include the poly-proline region, whereas the DELTA79 variant does not. All constructs extend up to the C-terminal residue, Val457, overview. The c-Src-ChoKalpha1 interaction occurs with the enzymatically dead D306A variant of ChoKalphaDELTA49, indicating that the association is independent of ChoKalpha1 activity. Both the P61A/P62A and the DELTA62 are difficult to purify and less soluble than their FL, DELTA49, or DELTA79 counterparts, as well as the P59A/P60A or P72A/P73A constructs [Kall 2019]
Variants in Homo sapiens: P59A/P60A (site-directed mutagenesis) [Kall 2019]; P61A/P62A (site-directed mutagenesis) [Kall 2019]; P72A/P73A (site-directed mutagenesis) [Kall 2019]

References:
[Hosaka 1992] Hosaka, K.; Tanaka, S.; Nikawa, J.; Yamashita, S. Cloning of a human choline kinase cDNA by complementation of the yeast cki mutation (1992), FEBS Lett., 304, 229-232.
[Rodriguez-Gonzalez 2003] Rodriguez-Gonzalez, A.; Ramirez de Molina, A.; Benitez-Rajal, J.; Lacal, J.C. Phospholipase D and choline kinase: their role in cancer development and their potential as drug targets (2003), Prog. Cell Cycle Res., 5, 191-201.
[Aoyama 2004] Aoyama, C.; Liao, H.; Ishidate, K. Structure and function of choline kinase isoforms in mammalian cells (2004), Prog. Lipid Res., 43, 266-281.
[Al-Saeedi 2007] Al-Saeedi, F.; Smith, T.; Welch, A. [Methyl-3H]-choline incorporation into MCF-7 cells: correlation with proliferation, choline kinase and phospholipase D assay (2007), Anticancer Res., 27, 901-906.
[Glunde 2005] Glunde, K.; Raman, V.; Mori, N.; Bhujwalla, Z.M. RNA interference-mediated choline kinase suppression in breast cancer cells induces differentiation and reduces proliferation (2005), Cancer Res., 65, 11034-11043.
[Janardhan 2006] Janardhan, S.; Srivani, P.; Sastry, G.N. Choline kinase: an important target for cancer (2006), Curr. Med. Chem., 13, 1169-1186.
[Rodriguez-Gonzalez 2005] Rodriguez-Gonzalez, A.; Ramirez de Molina, A.; Banez-Coronel, M.; Megias, D.; Lacal, J.C. Inhibition of choline kinase renders a highly selective cytotoxic effect in tumour cells through a mitochondrial independent mechanism (2005), Int. J. Oncol., 26, 999-1008.
[Malito 2006] Malito, E.; Sekulic, N.; Too, W.C.; Konrad, M.; Lavie, A. Elucidation of human choline kinase crystal structures in complex with the products ADP or phosphocholine (2006), J. Mol. Biol., 364, 136-151.
[Mori 2007] Mori, N.; Glunde, K.; Takagi, T.; Raman, V.; Bhujwalla, Z.M. Choline kinase down-regulation increases the effect of 5-fluorouracil in breast cancer cells (2007), Cancer Res., 67, 11284-11290.
[Glunde 2008] Glunde, K.; Shah, T.; Winnard, P.T.; Raman, V.; Takagi, T.; Vesuna, F.; Artemov, D.; Bhujwalla, Z.M. Hypoxia regulates choline kinase expression through hypoxia-inducible factor-1 alpha signaling in a human prostate cancer model (2008), Cancer Res., 68, 172-180.
[Ramirez de Molina 2008] Ramirez de Molina, A.; Gallego-Ortega, D.; Sarmentero-Estrada, J.; Lagares, D.; Gomez Del Pulgar, T.; Bandres, E.; Garcia-Foncillas, J.; Lacal, J.C. Choline kinase as a link connecting phospholipid metabolism and cell cycle regulation: implications in cancer therapy (2008), Int. J. Biochem. Cell Biol., 40, 1753-1763.
[Ramirez de Molina 2007] Ramirez de Molina, A.; Sarmentero-Estrada, J.; Belda-Iniesta, C.; Taron, M.; Ramirez de Molina, V.; Cejas, P.; Skrzypski, M.; Gallego-Ortega, D.; de Castro, J.; Casado, E.; Garcia-Cabezas, M.A.; Sanchez, J.J.; Nistal, M.; Rosell, R.; Gonzalez-Baron, M.; Lacal, J.C. Expression of choline kinase alpha to predict outcome in patients with early-stage non-small-cell lung cancer: a retrospective study (2007), Lancet Oncol., 8, 889-897.
[Ross 2008] Ross, J.; Najjar, A.M.; Sankaranarayanapillai, M.; Tong, W.P.; Kaluarachchi, K.; Ronen, S.M. Fatty acid synthase inhibition results in a magnetic resonance-detectable drop in phosphocholine (2008), Mol. Cancer Ther., 7, 2556-2565.
[Chua 2009] Chua, B.T.; Gallego-Ortega, D.; Ramirez de Molina, A.; Ullrich, A.; Lacal, J.C.; Downward, J. Regulation of Akt(ser473)phosphorylation by Choline kinase in breast carcinoma cells (2009), Mol. Cancer, 8, 131.
[Nimmagadda 2009] Nimmagadda, S.; Glunde, K.; Pomper, M.G.; Bhujwalla, Z.M. Pharmacodynamic markers for choline kinase down-regulation in breast cancer cells (2009), Neoplasia, 11, 477-484.
[Yalcin 2009] Yalcin, A.; Clem, B.; Makoni, S.; Clem, A.; Nelson, K.; Thornburg, J.; Siow, D.; Lane, A.N.; Brock, S.E.; Goswami, U.; Eaton, J.W.; Telang, S.; Chesney, J. Selective inhibition of choline kinase simultaneously attenuates MAPK and PI3K/AKT signaling (2009), Oncogene, 29, 139-149.
[Gallego-Ortega 2009] Gallego-Ortega, D.; Ramirez de Molina, A.; Ramos, M.A.; Valdes-Mora, F.; Barderas, M.G.; Sarmentero-Estrada, J.; Lacal, J.C. Differential role of human choline kinase alpha and beta enzymes in lipid metabolism: implications in cancer onset and treatment (2009), PLoS ONE, 4, e7819.
[Hudson 2013] Hudson, C.S.; Knegtel, R.M.; Brown, K.; Charlton, P.A.; Pollard, J.R. Kinetic and mechanistic characterisation of choline kinase-alpha (2013), Biochim. Biophys. Acta, 1834, 1107-1116.
[Rubio-Ruiz 2012] Rubio-Ruiz, B.; Conejo-Garcia, A.; Rios-Marco, P.; Carrasco-Jimenez, M.P.; Segovia, J.; Marco, C.; Gallo, M.A.; Espinosa, A.; Entrena, A. Design, synthesis, theoretical calculations and biological evaluation of new non-symmetrical choline kinase inhibitors (2012), Eur. J. Med. Chem., 50, 154-162.
[Gruber 2012] Gruber, J.; See Too, W.C.; Wong, M.T.; Lavie, A.; McSorley, T.; Konrad, M. Balance of human choline kinase isoforms is critical for cell cycle regulation: implications for the development of choline kinase-targeted cancer therapy (2012), FEBS J., 279, 1915-1928.
[Hong 2010] Hong, B.S.; Allali-Hassani, A.; Tempel, W.; Finerty, P.J.; Mackenzie, F.; Dimov, S.; Vedadi, M.; Park, H.W. Crystal structures of human choline kinase isoforms in complex with hemicholinium-3: single amino acid near the active site influences inhibitor sensitivity (2010), J. Biol. Chem., 285, 16330-16340.
[Bansal 2012] Bansal, A.; Harris, R.A.; DeGrado, T.R. Choline phosphorylation and regulation of transcription of choline kinase alpha in hypoxia (2012), J. Lipid Res., 53, 149-157.
[Miyake 2012] Miyake, T.; Parsons, S.J. Functional interactions between choline kinase alpha, epidermal growth factor receptor and c-Src in breast cancer cell proliferation (2012), Oncogene, 31, 1431-1441.
[Li 2014] Li, Z.; Wu, G.; van der Veen, J.N.; Hermansson, M.; Vance, D.E. Phosphatidylcholine metabolism and choline kinase in human osteoblasts (2014), Biochim. Biophys. Acta, 1841, 859-867.
[Rubio-Ruiz 2014] Rubio-Ruiz, B.; Figuerola-Conchas, A.; Ramos-Torrecillas, J.; Capitan-Canadas, F.; Rios-Marco, P.; Carrasco, M.P.; Gallo, M.A.; Espinosa, A.; Marco, C.; Ruiz, C.; Entrena, A.; Hurtado-Guerrero, R.; Conejo-Garcia, A. Discovery of a new binding site on human choline kinase alpha1: design, synthesis, crystallographic studies, and biological evaluation of asymmetrical bispyridinium derivatives (2014), J. Med. Chem., 57, 507-515.
[Zech 2016a] Zech, S.G.; Kohlmann, A.; Zhou, T.; Li, F.; Squillace, R.M.; Parillon, L.E.; Greenfield, M.T.; Miller, D.P.; Qi, J.; Thomas, R.M.; Wang, Y.; Xu, Y.; Miret, J.J.; Shakespeare, W.C.; Zhu, X.; Dalgarno, D.C. Novel small molecule inhibitors of choline kinase identified by fragment-based drug discovery (2016), J. Med. Chem., 59, 671-686.
[Trousil 2013] Trousil, S.; Carroll, L.; Kalusa, A.; Aberg, O.; Kaliszczak, M.; Aboagye, E.O. Design of symmetrical and nonsymmetrical N,N-dimethylaminopyridine derivatives as highly potent choline kinase alpha inhibitors (2013), MedChemComm, 2013, 693-696.
[Mori 2013] Mori, N.; Gadiya, M.; Wildes, F.; Krishnamachary, B.; Glunde, K.; Bhujwalla, Z.M. Characterization of choline kinase in human endothelial cells (2013), NMR Biomed., 26, 1501-1507.
[Chang 2016] Chang, C.C.; Few, L.L.; Konrad, M.; See Too, W.C. Phosphorylation of human choline kinase beta by protein kinase A: its impact on activity and inhibition (2016), PLoS ONE, 11, e0154702.
[Schiaffino-Ortega 2016] Schiaffino-Ortega, S.; Baglioni, E.; Mariotto, E.; Bortolozzi, R.; Serran-Aguilera, L.; Rios-Marco, P.; Carrasco-Jimenez, M.P.; Gallo, M.A.; Hurtado-Guerrero, R.; Marco, C.; Basso, G.; Viola, G.; Entrena, A.; Lopez-Cara, L.C. Design, synthesis, crystallization and biological evaluation of new symmetrical biscationic compounds as selective inhibitors of human choline kinase alpha1 (ChoKalpha1) (2016), Sci. Rep., 6, 23793.
[Kall 2018] Kall, S.L.; Delikatny, E.J.; Lavie, A. Identification of a unique inhibitor-binding site on choline kinase alpha (2018), Biochemistry, 57, 1316-1325 .
[Zech 2016b] Zech, S.; Kohlmann, A.; Zhou, T.; Li, F.; Squillace, R.; Parillon, L.; Greenfield, M.; Miller, D.; Qi, J.; Thomas, R.; Wang, Y.; Xu, Y.; Miret, J.; Shakespeare, W.; Zhu, X.; Dalgarno, D. Novel small molecule inhibitors of choline kinase identified by fragment-based drug discovery (2016), J. Med. Chem., 59, 671-686 .
[Rubio-Ruiz 2017] Rubio-Ruiz, B.; Rixados-Marco, P.; Carrasco-Jimenez, M.; Espinosa, A.; Hurtado-Guerrero, R.; Marco, C.; Conejo-Garcixada, A.; Entrena, A. Choline kinase inhibition and docking studies of a series of 6-(benzylthio)-9H-purin-9-yl-pyridinium derivatives (2017), Med. Chem. Res., 26, 2809-2815 .
[Kall 2019] Kall, S.L.; Whitlatch, K.; Smithgall, T.E.; Lavie, A. Molecular basis for the interaction between human choline kinase alpha and the SH3 domain of the c-Src tyrosine kinase (2019), Sci. Rep., 9, 17121 .